MNXR173806: cyanophycinase

Reaction: 2 [L-Asp(4-L-Arg)]n+1 + H2O = [L-Asp(4-L-Arg)]n + L-4-(L-arginin-2-N-yl)aspartate
Not balanced or not checked.
Compounds:
- [L-Asp(4-L-Arg)]n+1 (MNXM726272; seedM:cpd20961)
- H2O (WATER; mnx:WATER), H2O, charge 0, SMILES [H]O[H]
- [L-Asp(4-L-Arg)]n (MNXM739685; seedM:cpd20957)
- L-4-(L-arginin-2-N-yl)aspartate (MNXM8339; chebi:137991), C10H19N5O5, charge 0, SMILES NC(=[NH2+])NCCC[C@H](NC(=O)C[C@H]([NH3+])C(=O)[O-])C(=O)[O-]
EC numbers: 3.4.15.6 (cyanophycinase)

The same reaction in each source database:
- ModelSEED rxn16568 (cyanophycinase; R09722): H2O + 2 [L-Asp(4-L-Arg)]n+1 = [L-Asp(4-L-Arg)]n + L-Asp(4-L-Arg)
